IMPA2 (Homo sapiens): relations recorded in HumanCyc
Pathway Commons derived these pairs by rule from the database's reactions. Any PMIDs belong to those reactions, and may not test the pair.

IMPA2 catalyses a step that follows the step catalysed by INPP4A [PMID 7608176, 8132601, 9295334, 17068342]; INPP4B [PMID 1377913, 2906139, 7608176, 9295334, 9322233, 17068342].
IMPA2 catalyses a step that precedes the step catalysed by CDIPT [PMID 1377913, 2425833, 2906139, 8110188, 9322233, 9407135 and 1 more]; MIOX [PMID 1377913, 2906139, 9322233, 15504367, 17068342, 18364358].
IMPA2 controls consumption of 1D-myo-inositol 1-phosphate(2-) [PMID 1377913, 2906139, 9322233, 17068342]; 1D-myo-inositol 5-phosphate [PMID 17068342]; 1D-myo-inositol 6-phosphate(2-) [PMID 17068342]; myo-inositol monophosphate [PMID 17068342].